# Potassium
Organism: Homo sapiens
Source: UniProt keyword, keyword

Members (144):
ABCB8, ACAT1, ATP12A, ATP1A1, ATP1A2, ATP1A3, ATP1A4, ATP1B1, ATP1B2, ATP1B3, ATP4A, ATP4B, BCKDHA, CCDC51, FXYD1, FXYD2, FXYD3, FXYD4, FXYD5, FXYD6, FXYD7, GMPR, GMPR2, HCN1, HCN2, HCN3, HCN4, IMPDH1, IMPDH2, KCNA1, KCNA10, KCNA2, KCNA3, KCNA4, KCNA5, KCNA6, KCNA7, KCNAB1, KCNAB2, KCNAB3, KCNB1, KCNB2, KCNC1, KCNC2, KCNC3, KCNC4, KCND1, KCND2, KCND3, KCNE1
KCNE2, KCNE3, KCNE4, KCNF1, KCNG1, KCNG2, KCNG3, KCNG4, KCNH1, KCNH2, KCNH3, KCNH4, KCNH5, KCNH6, KCNH7, KCNH8, KCNIP1, KCNIP2, KCNIP3, KCNIP4, KCNJ1, KCNJ10, KCNJ11, KCNJ12, KCNJ13, KCNJ14, KCNJ15, KCNJ16, KCNJ18, KCNJ2, KCNJ3, KCNJ4, KCNJ5, KCNJ6, KCNJ8, KCNJ9, KCNK1, KCNK10, KCNK12, KCNK13, KCNK15, KCNK16, KCNK17, KCNK18, KCNK2, KCNK3, KCNK4, KCNK5, KCNK6, KCNK7
KCNK9, KCNMA1, KCNQ1, KCNQ2, KCNQ3, KCNQ4, KCNQ5, KCNS1, KCNS2, KCNS3, KCNT1, KCNT2, KCNU1, KCNV1, KCNV2, LETM1, MAT1A, MAT2A, NAXE, PDHB, PKD2, PKLR, PKM, RBKS, SLC12A1, SLC12A2, SLC12A4, SLC12A5, SLC12A6, SLC12A7, SLC12A8, SLC1A1, SLC1A2, SLC1A3, SLC1A6, SLC24A2, SLC24A3, SLC24A4, SLC24A5, SLC9A7, TMEM175, TMEM38A, TMEM38B, TTL